Pathway: coenzyme A biosynthesis
Organism: Trichlorobacter lovleyi (strain ATCC BAA-1151 / DSM 17278 / SZ) (Geobacter lovleyi)

Class: Cofactor biosynthesis

Sub-pathway: CoA from (R)-pantothenate
Step 1 of 5: Type III pantothenate kinase, gene coaX (Glov_1318), UniProt B3E7Q7, EC 2.7.1.33
  (R)-pantothenate + ATP = (R)-4'-phosphopantothenate + ADP + H(+) [RHEA:16373]
  Cofactors: NH4(+), K(+)
  Location: Cytoplasm
  Evidence for the pathway: by sequence model
